Organism: Enterobacter sp. (strain 638)

Sub-pathway: putrescine from agmatine
Step 1 of 1: Agmatinase, gene speB (Ent638_3343), UniProt A4WE75, EC 3.5.3.11
  agmatine + H2O = urea + putrescine [RHEA:13929]
  Cofactors: Mn(2+)
  Function: Catalyzes the formation of putrescine from agmatine.
  Evidence for the pathway: by sequence model

Pathway: putrescine biosynthesis via agmatine pathway (amine and polyamine biosynthesis) in Enterobacter sp. (strain 638).
